MNXR151761: UDP-N-acetylmuramoyl-L-alanyl-D-glutamyl-L-lysine:alanyl-D-alanine ligase (ADP-forming)

Reaction: D-alanyl-D-alanine (MNXM1364010) + ATP (MNXM3) + UDP-N-acetylmuramoyl-L-alanyl-alpha-D-glutamyl-L-lysine (MNXM739165) = ADP (MNXM40333) + UDP-N-acetylmuramoyl-L-alanyl-D-glutamyl-L-lysyl-D-alanyl-D-alanine (MNXM740296) + phosphate (MNXM9)
Not balanced or not checked.
Compounds:
- D-alanyl-D-alanine (MNXM1364010; chebi:57822), C6H12N2O3, charge 0, SMILES C[C@@H]([NH3+])C(=O)N[C@H](C)C(=O)[O-]
- ATP (MNXM3; chebi:30616), C10H12N5O13P3, charge -4, SMILES NC1=NC=NC2=C1N=CN2[C@@H]1O[C@H](COP(=O)([O-])OP(=O)([O-])OP(=O)([O-])[O-])[C@@H](O)[C@H]1O
- UDP-N-acetylmuramoyl-L-alanyl-alpha-D-glutamyl-L-lysine (MNXM739165; keggC:C04700), C34H55N7O24P2, charge 0, SMILES CC(=O)N[C@H]1[C@@H](OP(=O)(O)OP(=O)(O)OC[C@H]2O[C@@H](N3C=CC(=O)NC3=O)[C@H](O)[C@@H]2O)O[C@H](CO)[C@@H](O)[C@@H]1OC(C)C(=O)N[C@@H](C)C(=O)N[C@H](CCC(=O)O)C(=O)N[C@@H](CCCCN)C(=O)O
- ADP (MNXM40333; chebi:456216), C10H12N5O10P2, charge -3, SMILES NC1=NC=NC2=C1N=CN2[C@@H]1O[C@H](COP(=O)([O-])OP(=O)([O-])[O-])[C@@H](O)[C@H]1O
- UDP-N-acetylmuramoyl-L-alanyl-D-glutamyl-L-lysyl-D-alanyl-D-alanine (MNXM740296; seedM:cpd02943)
- phosphate (MNXM9; chebi:43474), HO4P, charge -2, SMILES [H]OP(=O)([O-])[O-]
EC numbers: 6.3.2.10 (UDP-N-acetylmuramoyl-tripeptide--D-alanyl-D-alanine ligase)

The same reaction in each source database:
- ModelSEED rxn03140 (UDP-N-acetylmuramoyl-L-alanyl-D-glutamyl-L-lysine:alanyl-D-alanine ligase (ADP-forming); MurF synthetase; R04573; UDP-MurNAc-L-Ala-D-Glu-L-Lys:D-Ala-D-Ala ligase; UDP-N-acetylmuramoyl-L-alanyl-D-glutamyl-L-lysine:D-alanyl-D-alanine ligase (ADP-forming); UDP-N-acetylmuramoyl-L-alanyl-D-glutamyl-L-lysine:alanyl-D-alanine; UDP-N-acetylmuramoyl-L-alanyl-D-glutamyl-L-lysyl-D-alanyl-D-alanine synthetase; UDP-N-acetylmuramoyl-L-alanyl-D-glutamyl-L-lysyl-D-alanyl-D-alanine synthetase (alpha-glutamate); UDP-N-acetylmuramoyl-tripeptide-D-alanyl-D-alanine ligase; UDP-N-acetylmuramoylalanyl-D-glutamyl-lysine-D-alanyl-D-alanine ligase; UDPacetylmuramoylpentapeptide synthetase; ligase (ADP-forming); uridine diphosphoacetylmuramoylpentapeptide synthetase): ATP + Ala-Ala + UDP-N-acetylmuramoyl-L-alanyl-D-glutamyl-L-lysine = ADP + Phosphate + H+ + UDP-N-acetylmuramoyl-L-alanyl-D-glutamyl-L-lysyl-D-alanyl-D-alanine
